MNXR198257: UDP-glucose:curcumin glucosyltransferase

Reaction: UDP (MNXM1102128) + H(+) (MNXM1) + Curcumin monoglucoside (MNXM5106) = Curcumin (MNXM1363623) + UDP-alpha-D-glucose (MNXM1364019)
Mass and charge balanced.
Compounds:
- UDP (MNXM1102128; chebi:58223), C9H11N2O12P2, charge -3, SMILES O=C1C=CN([C@@H]2O[C@H](COP(=O)([O-])OP(=O)([O-])[O-])[C@@H](O)[C@H]2O)C(=O)N1
- H(+) (MNXM1; mnx:PROTON), H, charge 1, SMILES [H+]
- Curcumin monoglucoside (MNXM5106; chebi:81314), C27H30O11, charge 0, SMILES COC1=C(O)C=CC(/C=C/C(O)=C/C(=O)/C=C/C2=CC(OC)=C(O[C@@H]3O[C@H](CO)[C@@H](O)[C@H](O)[C@H]3O)C=C2)=C1
- Curcumin (MNXM1363623; keggC:C10443), C21H20O6, charge 0, SMILES COC1=C(O)C=CC(/C=C/C(=O)/C=C(O)/C=C/C2=CC(OC)=C(O)C=C2)=C1
- UDP-alpha-D-glucose (MNXM1364019; chebi:58885), C15H22N2O17P2, charge -2, SMILES O=C1C=CN([C@@H]2O[C@H](COP(=O)([O-])OP(=O)([O-])O[C@H]3O[C@H](CO)[C@@H](O)[C@H](O)[C@H]3O)[C@@H](O)[C@H]2O)C(=O)N1
EC numbers: 2.4.1; 2.4.1.-

The same reaction in each source database:
- KEGG R08813 (UDP-glucose:curcumin glucosyltransferase): Curcumin + UDP-glucose <=> Curcumin monoglucoside + UDP
- MetaCyc RXN-7062: UDP-alpha-D-glucose + curcumin => curcumin monoglucoside + UDP + H+
